Pathway figure: Graphic showing the signalling pathway by which SYT4 regulates melanogenesis via Ca2+ influx
Paper: Synaptotagmin‐4 promotes dendrite extension and melanogenesis in alpaca melanocytes by regulating Ca2+ influx via TRPM1 channels. Qiong Jia, et al. Cell Biochem Funct. 2020 Apr;38(3):275-282. PMC7318172, F5
Possible Homo sapiens genes, matched automatically to the figure's text: SYT4, CAMK4, MITF, DCT, TYRP1, TRPM1
